A drug

## Properties
  Formula: KI3
  Exact mass: 419.6771
  Mol weight: 419.8117

## Efficacy
  Disinfectant (topical)

This drug is Iodine-potassium iodide.
KEGG drug D00860
Also called: Lugol's solution (TN)

## Comment
  Same as: C08040

## Cross-references
  CAS: 12298-68-9
  PubChem: 7847925
  ChEBI: 5948
